An enzyme

Reaction
* (2E,6E)-farnesyl diphosphate = (+)-thujopsene + diphosphate

Reactions in KEGG
* trans,trans-Farnesyl diphosphate <=> (+)-Thujopsene + Diphosphate (R10599)

Substrates
* (2E,6E)-farnesyl diphosphate

Products
* (+)-thujopsene; diphosphate

Pathways
* Sesquiterpenoid and triterpenoid biosynthesis (map00909)

This enzyme is thujopsene synthase.
EC 4.2.3.79
Class: Lyases > Carbon-oxygen lyases > Acting on phosphates
Systematic name: (2E,6E)-farnesyl diphosphate lyase (cyclizing, (+)-thujopsene-forming)

Comment
* The recombinant enzyme from the plant Arabidopsis thaliana produces 27.3% (+)-alpha-barbatene, 17.8% (+)-thujopsene and 9.9% (+)-beta-chamigrene [1] plus traces of other sesquiterpenoids [2]. See EC 4.2.3.69 (+)-alpha-barbatene synthase, and EC 4.2.3.78 beta-chamigrene synthase.

Orthologs
* (+)-alpha-barbatene/beta-chamigrene/thujopsene synthase (BS, TPS11, K15799): Arabidopsis AT5G44630

History
* EC 4.2.3.79 created 2011

References
* Wu S et al. Surrogate splicing for functional analysis of sesquiterpene synthase genes. Plant Physiol 138:1322-33 (2005) PMID:15965019
* Tholl D et al. Two sesquiterpene synthases are responsible for the complex mixture of sesquiterpenes emitted from Arabidopsis flowers. Plant J 42:757-71 (2005) PMID:15918888
